Cell wall integrity and stress response component 3 (WSC3, UniProt Q12215)

Organism: Saccharomyces cerevisiae S288C

Regulation:
Cell wall integrity and stress response component 3 activates (+) RHO1 GDP-GTP exchange protein 1
Cell wall integrity and stress response component 3 activates (+) RHO1 GDP-GTP exchange protein 2

Function:
Sensor-transducer of the stress-activated PKC1-MPK1 signaling pathway; involved in maintenance of cell wall integrity; involved in response to heat shock and other stressors; regulates 1,3-beta-glucan synthesis; WSC3 has a paralog, WSC2, that arose from the whole genome duplication. - Yeast Genome